Organism: Pseudomonas aeruginosa PAO1
Location: Cell inner membrane; Single-pass membrane protein; Periplasmic side.
General function: Involved in penicillin binding
Specific function: Cell wall formation. Essential for the formation of a septum of the murein sacculus. Synthesis of cross-linked peptidoglycan from the lipid intermediates

## Reactions
Undecaprenyl-diphospho-N-acetylmuramoyl-(N-acetylglucosamine)-L-alanyl-D-glutamyl-meso-2,6-diaminopimeloyl-D-alanyl-D-alanine + [GlcNAc-(1->4)-Mur2Ac(oyl-L-Ala-g-D-Glu-A2pm-D-Ala-D-Ala)]n-diphosphoundecaprenol <=> di-trans,poly-cis-Undecaprenyl diphosphate + [GlcNAc-(1->4)-Mur2Ac(oyl-L-Ala-g-D-Glu-A2pm-D-Ala-D-Ala)]n-diphosphoundecaprenol
a peptidoglycan dimer (meso-diaminopimelate containing) => D-Alanine + a peptidoglycan with D,D cross-links (meso-diaminopimelate containing)
a peptidoglycan dimer (meso-diaminopimelate containing) + Water => a peptidoglycan with D,D cross-links (meso-diaminopimelate containing) + Undecaprenyl diphosphate + D-Alanine
peptidoglycan D-alanyl-DAP crosslink + Water <=> peptidoglycan tetrapeptide, glycan chain 2 + peptidoglycan tetrapeptide, glycan chain 1
two linked disacharide pentapeptide murein units (uncrosslinked, middle of chain) => D-Alanine + two disacharide linked murein units, pentapeptide crosslinked tetrapeptide (A2pm->D-ala) (middle of chain)
three linked disacharide pentapeptide murein units (uncrosslinked, middle of chain) => 2 D-Alanine + three disacharide linked murein units (pentapeptide crosslinked tetrapeptide (A2pm->D-ala) tetrapeptide corsslinked tetrapeptide (A2pm->D-ala)) (middle of chain)
(GlcNAc-(1->4)-Mur2Ac(oyl-L-Ala-gamma-D-Glu-L-Lys-D-Ala-D-Ala))(n)-diphosphoundecaprenol + GlcNAc-(1->4)-Mur2Ac(oyl-L-Ala-gamma-D-Glu-L-Lys-D-Ala-D-Ala)-diphosphoundecaprenol => (GlcNAc-(1->4)-Mur2Ac(oyl-L-Ala-gamma-D-Glu-L-Lys-D-Ala-D-Ala))(n+1)-diphosphoundecaprenol + Undecaprenyl diphosphate

## Metabolites
D-Alanine; GlcNAc-(1->4)-Mur2Ac(oyl-L-Ala-gamma-D-Glu-L-Lys-D-Ala-D-Ala)-diphosphoundecaprenol; Undecaprenyl diphosphate; Undecaprenyl-diphospho-N-acetylmuramoyl-(N-acetylglucosamine)-L-alanyl-D-glutamyl-meso-2,6-diaminopimeloyl-D-alanyl-D-alanine; Water

## Gene Ontology
Function: binding; drug binding; penicillin binding
Process: cell wall biogenesis; cell wall organization or biogenesis; cellular cell wall organization or biogenesis; cellular component organization or biogenesis; peptidoglycan-based cell wall biogenesis

Protein: Peptidoglycan synthase ftsI (ftsI, PA4418); also called Penicillin-binding protein 3, PBP-3, Peptidoglycan glycosyltransferase 3